Reaction: 3-geranylgeranylindole,NADPH:oxygen oxidoreductase (10,11-epoxidizing)
KEGG reaction R10350

Equation:
3-Geranylgeranylindole + Oxygen + NADPH + H+ <=> 10,11-Epoxy-3-geranylgeranylindole + NADP+ + H2O

Compounds:
- H2O (C00001, H2O)
- NADPH (C00005, C21H30N7O17P3)
- NADP+ (C00006, C21H29N7O17P3)
- Oxygen (C00007, O2)
- H+ (C00080, H)
- 3-Geranylgeranylindole (C20525, C28H39N)
- 10,11-Epoxy-3-geranylgeranylindole (C20526, C28H39NO)

Substrate-product pairs:
- NADPH / NADP+ (RC00001)
- 3-Geranylgeranylindole / 10,11-Epoxy-3-geranylgeranylindole (RC03133)

Pathways:
- Indole diterpene alkaloid biosynthesis (map00403)
- Metabolic pathways (map01100)
- Biosynthesis of secondary metabolites (map01110)

Modules:
- Paspaline biosynthesis, geranylgeranyl-PP + indoleglycerol phosphate => paspaline (M00661)

Enzymes:
- (EC 1.14.13.-)

Orthologs:
- FAD dependent monooxygenase (PAXM, ATMM, K18386)
